Automatic matches of the figure's words to Homo sapiens gene names (unchecked): TCN1, DHFR, MTR, BHMT, MTHFR, GNMT, DNMT3B

Caption: Graphical representation of folate pathway genes and variants from the study.Simple schematic representation of the folate and methionine metabolic pathways highlighting key enzymes, co-factors (vitamins B6, B9, and B12), and genes involved in the folate pathway (e.g., MTHFR, MTHFD1) and methionine cycle (e.g., MTR, BHMT) are shown along with associated variants (rs1801131, rs1801133, rs2236225, rs1805087, rs526934). These variants may affect enzyme activity or co-factor binding, thereby altering homocysteine metabolism and methylation processes. Arrows indicate direction of metabolic flow
Paper: Congenital heart disease and folate pathway gene polymorphisms: findings from a North Indian cohort. Prachi Kukshal, et al. BMC Cardiovasc Disord. 2026;26(NA). PMC12895914, F1
Pathway figure: Graphical representation of folate pathway genes and variants from the study
